An enzyme

Reaction:
(3S)-linalool = myrcene + H2O

Reactions in KEGG:
(+)-Linalool <=> Myrcene + H2O (R09702)

Substrates:
(3S)-linalool

Products:
myrcene; H2O

Pathways:
Monoterpenoid biosynthesis (map00902)
Biosynthesis of secondary metabolites (map01110)

Name of this enzyme: linalool dehydratase
EC 4.2.1.127
Class: Lyases > Carbon-oxygen lyases > Hydro-lyases
Systematic name: (3S)-linalool hydro-lyase (myrcene-forming)
Also called: linalool hydro-lyase (myrcene-forming)

Comment:
In absence of oxygen the bifunctional linalool dehydratase-isomerase can catalyse in vitro two reactions, the hydration of myrcene to (3S)-linalool and the isomerization of (3S)-linalool to geraniol, the latter activity being classified as EC 5.4.4.4, geraniol isomerase.

Orthologs:
linalool dehydratase / geraniol isomerase (ldi, K20614)

History:
EC 4.2.1.127 created 2011, modified 2012

References:
Brodkorb D et al. Linalool dehydratase-isomerase, a bifunctional enzyme in the anaerobic degradation of monoterpenes. J Biol Chem 285:30436-42 (2010) PMID:20663876
Luddeke F and Harder J. Enantiospecific (S)-(+)-linalool formation from beta-myrcene by linalool dehydratase-isomerase. Z Naturforsch C 66:409-12 (2011) PMID:21950166
